# Oligomycin A
KEGG compound C11311

Properties
* Formula: C45H74O11
* Exact mass: 790.5231
* Mol weight: 791.0625

Cross-references
* CAS: 579-13-5
* PubChem: 13486
* ChEBI: 28285
* PDB-CCD: EFO[PDBj]
* NIKKAJI: J31.901E
